Curated chemical-gene interactions, Comparative Toxicogenomics Database
Organism: Homo sapiens

Interactions in context:
- the compound inhibits the reaction [3-(2-hydroxy-4-(1,1-dimethylheptyl)phenyl)-4-(3-hydroxypropyl)cyclohexanol binds to and results in increased activity of CNR1 protein] (PMID 27429655)
- the compound inhibits the reaction [[3-(2-hydroxy-4-(1,1-dimethylheptyl)phenyl)-4-(3-hydroxypropyl)cyclohexanol binds to and results in increased activity of CNR1 protein] inhibits the reaction [Colforsin results in increased chemical synthesis of Cyclic AMP]] (PMID 27429655)
- the compound inhibits the reaction [3-(2-hydroxy-4-(1,1-dimethylheptyl)phenyl)-4-(3-hydroxypropyl)cyclohexanol binds to and results in increased activity of CNR2 protein] (PMID 27429655)
- the compound inhibits the reaction [[3-(2-hydroxy-4-(1,1-dimethylheptyl)phenyl)-4-(3-hydroxypropyl)cyclohexanol binds to and results in increased activity of CNR2 protein] inhibits the reaction [Colforsin results in increased chemical synthesis of Cyclic AMP]] (PMID 27429655)

Compound: FDU-PB-22 (MeSH C000706371)
